Variant: RAD54L mutation
KEGG variant 8438v1, Homo sapiens
Type: Loss of function
Gene: RAD54L  DNA repair and recombination protein RAD54-like isoform 1

Variations:
- mutation; OmimVar: 603615

Networks:
- Double-strand break repair (nt06506)

Diseases:
- Breast cancer (H00031)
- Non-Hodgkin lymphoma (H02418)

References:
- Matsuda M et al. Mutations in the RAD54 recombination gene in primary cancers. Oncogene 18:3427-30 (1999) PMID:10362365
